N-acetylmuramoyl-L-alanyl-D-glutamyl-L-lysyl-D-alanyl-D-alanine-diphosphoundecaprenol (cpd03486) in ModelSEED biochemistry

formula C86H140N7O21P2, charge -3, mass 1668.0

Synonyms: Undecaprenyl-diphospho-N-acetylmuramoyl-L-alanyl-D-glutamyl-L-lysyl- D-alanyl-D-alanine; Undecaprenyl-diphospho-N-acetylmuramoyl-L-alanyl-D-glutamyl-L-lysyl-D-alanyl-D-alanine

BiGG uaAgla

Formed in:
- Undecaprenylphosphate + UDP-N-acetylmuramoyl-L-alanyl-D-glutamyl-L-lysyl-D-alanyl-D-alanine <=> UMP + N-acetylmuramoyl-L-alanyl-D-glutamyl-L-lysyl-D-alanyl-D-alanine-diphosphoundecaprenol (rxn03902)
Consumed in:
- UDP-N-acetylglucosamine + N-acetylmuramoyl-L-alanyl-D-glutamyl-L-lysyl-D-alanyl-D-alanine-diphosphoundecaprenol <=> UDP + H+ + Undecaprenyl-diphospho-N-acetylmuramoyl-(N-acetylglucosamine)-L-alanyl-D-glutamyl-L-lysyl-D-alanyl-D-alanine (rxn03405)
- UDP-N-acetylglucosamine + N-acetylmuramoyl-L-alanyl-D-glutamyl-L-lysyl-D-alanyl-D-alanine-diphosphoundecaprenol <=> UDP + N-acetylmuramoyl-(N-acetyl-D-glucosamine)-L-alanyl-D-glutamyl-L-lysyl-D-alanyl-D-alanine-diphosphoundecaprenol (rxn11255)